CERCAM (Homo sapiens): relations recorded in Comparative Toxicogenomics Database
This database curates links between chemicals and genes. Its gene-to-gene pairs are inferred by rule, often only because both genes are linked to the same chemical, so the cited papers may not show a direct effect.

CERCAM has its expression controlled by TGFB1 [PMID 30165855].
CERCAM is affected by 17beta-estradiol [PMID 30165855]; 2,2',4,4'-Tetrabromodiphenyl ether [PMID 31675489]; 2,4,6-tribromophenol [PMID 31675489]; 2,4-dibromophenyl 2,4,6-tribromophenyl ether [PMID 31675489]; 4,4'-sulfonyldiphenol [PMID 34186270]; CGP 52608 [PMID 28238834]; N(alpha)-methyl-L-tryptophan [PMID 31054353]; acrylamide [PMID 28959563, 32763439]; aristolochic acid A [PMID 33212167]; benzo[a]pyrene [PMID 27901495]; bisphenol A [PMID 25181051, 31675489, 34186270, 36232920]; bisphenol F [PMID 34186270]; cadmium atom [PMID 24376830]; carbamazepine [PMID 25979313]; decabromodiphenyl ether [PMID 31675489]; deoxynivalenol [PMID 31863870, 35307453]; doxorubicin [PMID 29803840]; nickel atom [PMID 24768652].
CERCAM is in a complex with RORA.